# pristimerin
Type: natural product

Targets:
- monoacylglycerol lipase [Mgll] (inhibitor, inhibition; pIC50 7.0; rat; PMID 33766770)
- Nerve Growth factor IB [NR4A1] (agonist; pKd 6.0; human; PMID 31132532)